Type: protein
Organism: Homo sapiens

Targets:
- [this protein] up-regulates the quantity of 3-hydroxy-N(6),N(6),N(6)-trimethyl-L-lysine (small molecule) by chemical modification. PMID 11431483
- [this protein] up-regulates the quantity of succinate(2-) (small molecule) by chemical modification. PMID 11431483
- [this protein] down-regulates the quantity of 2-oxoglutarate(2-) (small molecule) by chemical modification. PMID 11431483
- [this protein] down-regulates the quantity of N(6),N(6),N(6)-trimethyl-L-lysine (small molecule) by chemical modification. PMID 11431483

Regulator: TMLHE
Identifier: Q9NVH6
Protein name: Trimethyllysine dioxygenase, mitochondrial